Curated chemical-gene interactions, Comparative Toxicogenomics Database
Organism: Mus musculus

Interactions in context:
- the compound inhibits the reaction [Amphetamine affects the phosphorylation of CREB1 protein] (PMID 16983645)
- the compound inhibits the reaction [Cocaine results in increased expression of FOS protein] (PMID 16710312)
- GABBR1 results in increased susceptibility to the compound (PMID 16990508, 20138995)
- GABBR2 results in increased susceptibility to the compound (PMID 20138995)
- KCNJ6 results in increased susceptibility to the compound (PMID 12836919)
- the compound inhibits the reaction [A 68930 results in increased expression of RYR1 protein] (PMID 22504960)
- the compound inhibits the reaction [SK&F 82958 results in increased expression of RYR1 protein] (PMID 22504960)
- the compound inhibits the reaction [A 68930 results in increased expression of RYR2 protein] (PMID 22504960)
- the compound inhibits the reaction [SK&F 82958 results in increased expression of RYR2 protein] (PMID 22504960)

Effects on cell and tissue processes:
- the compound inhibits the reaction [platycodin D results in decreased behavioral response to pain] (PMID 12357389)
- the compound inhibits the reaction [A 68930 results in increased cAMP biosynthetic process], in Cerebral Cortex, Neurons (PMID 22504960)
- the compound inhibits the reaction [SK&F 82958 results in increased cAMP biosynthetic process], in Cerebral Cortex, Neurons (PMID 22504960)
- the compound results in decreased cell chemotaxis, in Skin, Neutrophils (PMID 20201957)
- the compound results in decreased cell chemotaxis, in Skin, Monocytes (PMID 20201957)
- the compound results in decreased cell chemotaxis, in Skin, Lymphocytes (PMID 20201957)
- the compound results in decreased excitatory postsynaptic potential, in Cerebral Cortex, Neurons (PMID 15254073)
- CGP 35348 inhibits the reaction [the compound results in decreased excitatory postsynaptic potential], in Cerebral Cortex, Neurons (PMID 15254073)
- the compound results in increased gamma-aminobutyric acid signaling pathway, in Hippocampus, Neurons, Cells, Cultured (PMID 29669714)
- [the compound results in increased gamma-aminobutyric acid signaling pathway] which results in increased negative regulation of excitatory postsynaptic potential, in Hippocampus, Neurons, Cells, Cultured (PMID 29669714)
- the compound results in decreased inhibitory postsynaptic potential, in CA1 Region, Hippocampal, Pyramidal Cells (PMID 12836919)
- the compound inhibits the reaction [Glutathione affects swimming behavior] (PMID 32707044)

Compound: Baclofen (MeSH D001418)
